MNXR143671: nitrous-oxide:menaquinone oxidoreductase

Reaction: 2 nitric oxide + Menaquinol = nitrous oxide + Menaquinone + H2O
Mass and charge balanced.
Compounds:
- nitric oxide (MNXM1107902; chebi:16480), NO, charge 0, SMILES [N]=O
- Menaquinol (MNXM736184; keggC:C05819), C21H26O2, charge 0, SMILES CC(C)=CCC/C(C)=C/CC1=C(O)C2=CC=CC=C2C(O)=C1C
- nitrous oxide (MNXM738430; chebi:17045), N2O, charge 0, SMILES N#[N+][O-]
- Menaquinone (MNXM97071; keggC:C00828), C21H24O2, charge 0, SMILES CC(C)=CCC/C(C)=C/CC1=C(C)C(=O)C2=CC=CC=C2C1=O
- H2O (WATER; mnx:WATER), H2O, charge 0, SMILES [H]O[H]
EC numbers: 1.7.5.2 (nitric oxide reductase (menaquinol))

The same reaction in each source database:
- KEGG R09445 (nitrous-oxide:menaquinone oxidoreductase): 2 Nitric oxide + Menaquinol <=> Nitrous oxide + Menaquinone + H2O
